Timm50 (MGI:MGI:1913775)
Organism: Mus musculus
Type: Gene Ontology causal activity model

Annotated activities:
- Timm50 has interleukin-2 receptor binding [sequence orthology: PMID 15044455]
- Timm50 acts causally upstream of or within release of cytochrome c from mitochondria [sequence orthology: PMID 15044455]
- Timm50 has phosphoprotein phosphatase activity [sequence orthology: PMID 15044455]
Other statements:
- Timm50 (located in mitochondrion) [high throughput direct assay: PMID 18614015]